endoglucanase
KEGG ortholog K20542
Symbol: bcsZ
EC: 3.2.1.4

Functional classification
KEGG Orthology (KO) > Not Included in Pathway or Brite > Unclassified: metabolism > Enzymes with EC numbers
Enzymes > 3. Hydrolases > 3.2  Glycosylases > 3.2.1  Glycosidases, i.e. enzymes that hydrolyse O- and S-glycosyl compounds > 3.2.1.4  cellulase

Genes in model organisms
Escherichia coli K-12 MG1655: bcsZ

Cross-references
COG: COG3405
GO: 0008810
CAZy: GH8

References
Zogaj X et al. The multicellular morphotypes of Salmonella typhimurium and Escherichia coli produce cellulose as the second component of the extracellular matrix. Mol Microbiol 39:1452-63 (2001) PMID:11260463
